Organism: Homo sapiens

Complexes listed under this subunit:
1. [this subunit] x4 [PDB; PDB:6z20, PDB:6rlo, PDB:6rlr]

Subunit: CD9